Curated chemical-gene interactions, Comparative Toxicogenomics Database
Organism: Rattus norvegicus

The compound results in decreased expression of protein mutant form:
- Ctnnb1 (PMID 16012713)

Compound: aurapten (MeSH C105832)
